Steroid biosynthesis (PW002482)

Organism: Saccharomyces cerevisiae S288C
Source: YMDB

Metabolites
Delta 8,14 -Sterol; Heme; Coenzyme A; Dimethylallylpyrophosphate; Adenosine triphosphate; Obtusifoliol; Mevalonic acid-5P; S-Adenosylhomocysteine; Isopentenyl pyrophosphate; Pyrophosphate; Farnesyl pyrophosphate; Lanosterin; Geranyl-PP; 4,4-Dimethylcholesta-8,14,24-trienol; 4,4-Dimethyl-5a-cholesta-8,24-dien-3-b-ol; FAD; S-Adenosylmethionine; Acetyl-CoA; Cholesterol; 2-trans,6-trans-farnesyl diphosphate; Formic acid; 5-Diphosphomevalonic acid; NADPH; NADP; S-Adenosyl-L-methionine; acetoacetyl-CoA; episterol; ergosterol; 24-methylidene-5alpha-cholest-8-en-3beta-ol; lanosterol; zymosterol; FADH2; 4,4-dimethyl-5alpha-cholesta-8,14,24-trien-3beta-ol; 14-demethyllanosterol; ergosta-5,7,22,24(28)-tetraen-3beta-ol; zymosterol intermediate 2; 3-dehydro-4-methylzymosterol; 4alpha-methylzymosterol; zymosterol intermediate 1a; zymosterol intermediate 1b; geranyl diphosphate; (R)-Mevalonic acid; 3-Hydroxy-3-methylglutaryl-CoA; (S)-2,3-epoxysqualene; squalene; 24,25-dihydrolanosterol; presqualene diphosphate; hydron; (S)-3-hydroxy-3-methylglutaryl-CoA; water; oxygen; phosphate; Carbon dioxide; ADP; Protoheme IX; 4alpha-Methylfecosterol; 7,8-Didehydrodesmosterol; Magnesium; 3-Keto-4-methylzymosterol; Pentane; ferricytochrome c; 4α-hydroxymethyl-4β-methyl-5α-cholesta-8,24-dien-3β-ol; 4α-formyl-4β-methyl-5α-cholesta-8,24-dien-3β-ol; 4β-methyl-4α-carboxy-cholesta-8,24-dien-3β-ol; 4α-hydroxymethyl-5α-cholesta-8,24-dien-3β-ol; 4α-formyl-5α-cholesta-8,24-dien-3β-ol; 4α-carboxy-5α-cholesta-8,24-dien-3β-ol; 5,7,24(28)-Ergostatrienol